IGF1R
Type: protein
Organism: Homo sapiens
Identifier: P08069
Protein name: Insulin-like growth factor 1 receptor

Curated causal relations that act on it:
AGR2 (Anterior gradient protein 2 homolog) stabilizes IGF1R by binding.
  Evidence (PMID 39914384; Homo sapiens, PANC-1 cell): Our analyses demonstrate that IGF1 promotes AGR2 expression and secretion through the IGF1R/c-JUN signaling pathway in PDAC cells. AGR2, in turn, interacts with the precursor form of IGF1R in the ER and facilitates its membrane presentation, establishing a feedback loop within PDAC cells.

IGF1 (Insulin-like growth factor 1) up-regulates IGF1R by binding.
  Evidence (PMID 19029956; Homo sapiens): At the cellular level, the ligands IGF1, IGF2 and insulin bind to various members of the insulin receptor (IR) - IGF1 receptor (IGF1R) family.

IGF1 (Insulin-like growth factor 1) up-regulates the activity of IGF1R by binding.
  Evidence (PMID 21798082; Homo sapiens): Binding of IGF1 to its receptor leads to activation of its intrinsic tyrosine kinase and autophosphorylation, thus generating docking sites for insulin receptor substrate (IRS), which is also phosphorylated by the IGF1 receptor.

IGF2 (Insulin-like growth factor 2) up-regulates the activity of IGF1R by binding.
  Evidence (PMID 22810696; Homo sapiens): These results strongly suggest that the IGF2–IGF1R–IRS2 axis signals to PI3K in CRC and imply that therapeutic targeting of the pathway could act to block PI3K activity in this subset of patients.

INS (Insulin) up-regulates IGF1R by binding.
  Evidence (PMID 1851182; Homo sapiens, muscle): Because of the sequence homology and tertiary structure similarities between proinsulin (pi) and insulin-like growth factor-i (igf-i), it is possible that pi interacts with the igf-i receptor with higher affinity than insulin.

IGF1R (Insulin-like growth factor 1 receptor) up-regulates IGF1R by phosphorylation at Tyr973 (RLGNGVLyASVNPEY), Tyr1165 (RDIYETDyYRKGGKG).
  Evidence (PMID 7493944; in vitro): The insulin-like growth factor type I (IGF-I) receptor can become tyrosine phosphorylated and enzymatically activated either in response to ligand or because of the activity of the Src tyrosine kinase. We mapped the sites of IGF-I receptor autophosphorylation to peptides representing three different receptor domains: tyrosines 943 and 950 in the juxtamembrane region; tyrosines 1131, 1135, and 1136 within the kinase domain; and tyrosine 1316 in the carboxyl-terminal domain.
  Evidence (PMID 7493944; Homo sapiens): Insulin and insulin-like growth factor (IGF-I) receptors are heterotetrameric proteins consisting of two alpha-and two beta-subunits and members of the transmembrane tyrosine kinase receptors. Specific ligand binding to the receptor triggers a cascade of intracellular events, which begins with autophosphorylation of several tyrosine residues of the beta-subunit of the receptor.

IGF1R (Insulin-like growth factor 1 receptor) up-regulates the activity of IGF1R by phosphorylation at Tyr1161 (FGMTRDIyETDYYRK), Tyr1166 (DIYETDYyRKGGKGL), Tyr980 (YASVNPEyFSAADVY), Tyr1346 (SFDERQPyAHMNGGR).
  Evidence (PMID 8940173; in vitro): The insulin-like growth factor type I (IGF-I) receptor can become tyrosine phosphorylated and enzymatically activated either in response to ligand or because of the activity of the Src tyrosine kinaseWe mapped the sites of IGF-I receptor autophosphorylation to peptides representing three different receptor domains: tyrosines 943 and 950 in the juxtamembrane region; tyrosines 1131, 1135, and 1136 within the kinase domain; and tyrosine 1316 in the carboxyl-terminal domain.
  Evidence (PMID 7493944; Homo sapiens): Insulin and insulin-like growth factor (igf-i) receptors are heterotetrameric proteins consisting of two alpha-and two beta-subunits and members of the transmembrane tyrosine kinase receptors. Specific ligand binding to the receptor triggers a cascade of intracellular events, which begins with autophosphorylation of several tyrosine residues of the beta-subunit of the receptor.
  Evidence (PMID 7493944; in vitro): The insulin-like growth factor type I (IGF-I) receptor can become tyrosine phosphorylated and enzymatically activated either in response to ligand or because of the activity of the Src tyrosine kinase. We mapped the sites of IGF-I receptor autophosphorylation to peptides representing three different receptor domains: tyrosines 943 and 950 in the juxtamembrane region; tyrosines 1131, 1135, and 1136 within the kinase domain; and tyrosine 1316 in the carboxyl-terminal domain.

MTOR (Serine/threonine-protein kinase mTOR) up-regulates the activity of IGF1R by phosphorylation.
  Evidence (PMID 26584640; Homo sapiens): Both recombinant mTOR and immunoprecipitated mTORC2 phosphorylate IGF-IR and InsR on Tyr1131/1136 and Tyr1146/1151, respectively. Here we show that mTOR possesses unexpected tyrosine kinase activity and activates IGF-IR/InsR.

PTK2 (Focal adhesion kinase 1) up-regulates the quantity of IGF1R by phosphorylation.
  Evidence (PMID 19545541; Homo sapiens): Taken together, our data suggest that FAK mediates the phosphorylation of IGF-1R and stabilizes the receptor.In this study we demonstrate that FAK, mainly known for its role in integrin signaling pathways, associates with and phosphorylates IGF-1R independently of IGF-1R 's intrinsic tyrosine kinase activity. The impact of FAK on the expression levels of IGF-1R could be multilateral

SRC (Proto-oncogene tyrosine-protein kinase Src) up-regulates IGF1R by phosphorylation at Tyr1165 (RDIYETDyYRKGGKG), Tyr1166 (DIYETDYyRKGGKGL), Tyr1161 (FGMTRDIyETDYYRK).
  Evidence (PMID 8940173; Homo sapiens): Src phosphorylates the insulin-like growth factor type i receptor on the autophosphorylation sites. Requirement for transformation by srcsrc kinase can substitute for the receptor kinase in phosphorylating and activating the igf-i receptor
  Evidence (PMID 7493944; in vitro): The insulin-like growth factor type I (IGF-I) receptor can become tyrosine phosphorylated and enzymatically activated either in response to ligand or because of the activity of the Src tyrosine kinaseWe mapped the sites of IGF-I receptor autophosphorylation to peptides representing three different receptor domains: tyrosines 943 and 950 in the juxtamembrane region; tyrosines 1131, 1135, and 1136 within the kinase domain; and tyrosine 1316 in the carboxyl-terminal domain.

SRC (Proto-oncogene tyrosine-protein kinase Src) up-regulates the activity of IGF1R by phosphorylation at Tyr980 (YASVNPEyFSAADVY), Tyr1161 (FGMTRDIyETDYYRK), Tyr973 (RLGNGVLyASVNPEY), Tyr1346 (SFDERQPyAHMNGGR), Tyr1166 (DIYETDYyRKGGKGL).
  Evidence (PMID 8940173; in vitro): The insulin-like growth factor type I (IGF-I) receptor can become tyrosine phosphorylated and enzymatically activated either in response to ligand or because of the activity of the Src tyrosine kinaseWe mapped the sites of IGF-I receptor autophosphorylation to peptides representing three different receptor domains: tyrosines 943 and 950 in the juxtamembrane region; tyrosines 1131, 1135, and 1136 within the kinase domain; and tyrosine 1316 in the carboxyl-terminal domain.
  Evidence (PMID 7493944; in vitro): The insulin-like growth factor type I (IGF-I) receptor can become tyrosine phosphorylated and enzymatically activated either in response to ligand or because of the activity of the Src tyrosine kinaseWe mapped the sites of IGF-I receptor autophosphorylation to peptides representing three different receptor domains: tyrosines 943 and 950 in the juxtamembrane region; tyrosines 1131, 1135, and 1136 within the kinase domain; and tyrosine 1316 in the carboxyl-terminal domain.

PAX3-FOXO1 (fusion protein) increases the expression of IGF1R by transcriptional regulation.
  Evidence (PMID 25211658; Homo sapiens): Several deregulated signalling pathways enhance cell growth by modulating cell-cycle regulatory factors in RMS. The most frequently affected signalling pathways include the insulin-like growth factor (IGF), fibroblast growth factor (FGF), hepatocyte growth factor, and platelet-derived growth factor. In ARMS, PAX-FOXO1 activates these pathways by transcriptional activation of receptor genes including IGFR1, FGFR4, MET (c-Met), and PDGFRA.

PAX7-FOXO1 (fusion protein) increases the expression of IGF1R by transcriptional regulation.
  Evidence (PMID 20663909; Homo sapiens): We also provide the first direct evidence that FGFR4 and IGF1R are the targets for PAX3-FKHR. The map of PAX3-FKHR binding sites provides a framework for understanding the pathogenic roles of PAX3-FKHR, as well as its molecular targets to allow a systematic evaluation of agents against this aggressive rhabdomyosarcoma.

GRB10 (Growth factor receptor-bound protein 10) down-regulates IGF1R by binding.
  Evidence (PMID 21659604; Homo sapiens): Grb10 negatively regulates growth factor signaling. It binds the insulinand insulin-like growth factor 1 (igf-1) receptors, and mice without grb10 are larger and exhibit enhanced insulin sensitivity

SNX5 (Sorting nexin-5) down-regulates the quantity of IGF1R by binding.
  Evidence (PMID 32150533; Homo sapiens, HeLa cell): Here, we discovered that the binding between SNX-BARs and CI-MPR or IGF1R is mediated by the phox-homology (PX) domain of SNX5 or SNX6 and a bipartite motif, termed SNX-BAR-binding motif (SBM), in the cargoes. our studies establish that SNX-BARs function as a direct cargo-selecting module for a large set of transmembrane proteins transiting the endosome, in addition to their roles in phospholipid recognition and biogenesis of tubular structures.

SNX6 (Sorting nexin-6) down-regulates the quantity of IGF1R by binding.
  Evidence (PMID 32150533; Homo sapiens, HeLa cell): Here, we discovered that the binding between SNX-BARs and CI-MPR or IGF1R is mediated by the phox-homology (PX) domain of SNX5 or SNX6 and a bipartite motif, termed SNX-BAR-binding motif (SBM), in the cargoes. our studies establish that SNX-BARs function as a direct cargo-selecting module for a large set of transmembrane proteins transiting the endosome, in addition to their roles in phospholipid recognition and biogenesis of tubular structures.

2-[(3-bromo-5-tert-butyl-4-hydroxyphenyl)methylidene]propanedinitrile (chemical) down-regulates IGF1R by chemical inhibition.
  Evidence (Other; Homo sapiens; Selleck)

2-[[2-[[1-[2-(dimethylamino)-1-oxoethyl]-5-methoxy-2,3-dihydroindol-6-yl]amino]-7H-pyrrolo[2,3-d]pyrimidin-4-yl]amino]-6-fluoro-N-methylbenzamide (chemical) down-regulates IGF1R by chemical inhibition.
  Evidence (Other; Homo sapiens; Selleck)

2-[[2-[[1-[2-(dimethylamino)-1-oxoethyl]-5-methoxy-2,3-dihydroindol-6-yl]amino]-7H-pyrrolo[2,3-d]pyrimidin-4-yl]amino]-6-fluoro-N-methylbenzamide (chemical) down-regulates the activity of IGF1R by chemical inhibition.
  Evidence (PMID 22037378; in vitro): Our data set represents the most detailed comprehensive assessment of the reactivity of known and clinical kinase inhibitors across the kinome published to date.   The data also show that for at least 15 of the 27 kinases that are the primary, intended targets for the compounds tested and that are represented in the assay panel, selective inhibitors, as assessed by both absolute selectivity across the kinome and selectivity relative to the primary target, are among the 72 tested here.

3-[8-amino-1-(2-phenyl-7-quinolinyl)-3-imidazo[1,5-a]pyrazinyl]-1-methyl-1-cyclobutanol (chemical) down-regulates IGF1R by chemical inhibition.
  Evidence (Other; Homo sapiens; Selleck)

4-[[(2S)-2-(3-chlorophenyl)-2-hydroxyethyl]amino]-3-[4-methyl-6-(4-morpholinyl)-1,3-dihydrobenzimidazol-2-ylidene]-2-pyridinone (chemical) down-regulates IGF1R by chemical inhibition.
  Evidence (Other; Homo sapiens; Selleck)

BMS-554417 (chemical) down-regulates IGF1R by chemical inhibition.
  Evidence (Other; Homo sapiens; Selleck)

BMS-754807 (chemical) down-regulates the activity of IGF1R by chemical inhibition.
  Evidence (PMID 19996272; Homo sapiens, rhabdomyosarcoma cell): BMS-754807, a small molecule inhibitor of insulin-like growth factor-1R/IR

BMS-754807 (chemical) down-regulates IGF1R by chemical inhibition.
  Evidence (Other; Homo sapiens; Selleck)

Linsitinib (chemical) down-regulates the activity of IGF1R by chemical inhibition.
  Evidence (PMID 24712877; Mus musculus): Effects of the antitumor drug OSI-906, a dual inhibitor of IGF-1 receptor and insulin receptor, on the glycemic control, β-cell functions, and β-cell proliferation in male mice

N-(2,6-difluorophenyl)-5-[3-[2-[5-ethyl-2-methoxy-4-[4-(4-methylsulfonyl-1-piperazinyl)-1-piperidinyl]anilino]-4-pyrimidinyl]-2-imidazo[1,2-a]pyridinyl]-2-methoxybenzamide (chemical) down-regulates IGF1R by chemical inhibition.
  Evidence (Other; Homo sapiens; Selleck)

NVP-ADW742 (chemical) down-regulates IGF1R by chemical inhibition.
  Evidence (Other; Homo sapiens; Selleck)

NVP-AEW541 (chemical) down-regulates IGF1R by chemical inhibition.
  Evidence (Other; Homo sapiens; Selleck)

PTPN1 (Tyrosine-protein phosphatase non-receptor type 1) down-regulates the activity of IGF1R by dephosphorylation.
  Evidence (PMID 11884589; Homo sapiens): Ptp-1b can regulate igf-ir kinase activity and function and that loss of ptp-1b can enhance igf-i-mediated cell survival, growth, and motility in transformed cells.

GRK2 (G protein-coupled receptor kinase 2) destabilizes IGF1R by phosphorylation at Ser1278 (EPGFREVsFYYSEEN).
  Evidence (PMID 22509025; in vitro): GRK2 and GRK6 coimmunoprecipitate with IGF-1R and increase IGF-1R serine phosphorylation, promoting β-arrestin1 association. Using immunoprecipitation, confocal microscopy, and FRET analysis, we demonstrated β-arrestin/IGF-1R association to be transient for GRK2 and stable for GRK6. Using bioinformatic studies we identified serines 1248 and 1291 as the major serine phosphorylation sites of the IGF-1R. Targeted mutation of S1248 recapitulates GRK2 modulation, whereas S1291 mutation resembles GRK6 effects on IGF-1R signaling/degradation

GRK6 (G protein-coupled receptor kinase 6) destabilizes IGF1R by phosphorylation at Ser1321 (LPLPDRHsGHKAENG).
  Evidence (PMID 22509025; in vitro): GRK2 and GRK6 coimmunoprecipitate with IGF-1R and increase IGF-1R serine phosphorylation, promoting β-arrestin1 association. Using immunoprecipitation, confocal microscopy, and FRET analysis, we demonstrated β-arrestin/IGF-1R association to be transient for GRK2 and stable for GRK6. Using bioinformatic studies we identified serines 1248 and 1291 as the major serine phosphorylation sites of the IGF-1R. Targeted mutation of S1248 recapitulates GRK2 modulation, whereas S1291 mutation resembles GRK6 effects on IGF-1R signaling/degradation

mir-133a1 (microRNA) down-regulates the quantity of IGF1R by post transcriptional regulation (indirect).
  Evidence (PMID 17996649; Homo sapiens): Here, we show that miR-223 is a direct transcriptional target of AML1/ETO. By recruiting chromatin remodeling enzymes at an AML1-binding site on the pre-miR-223 gene, AML1/ETO induces heterochromatic silencing of miR-223. Ectopic miR-223 expression, RNAi against AML1/ETO, or demethylating treatment enhances miR-223 levels and restores cell differentiation.

CBLB (E3 ubiquitin-protein ligase CBL-B) destabilizes IGF1R by ubiquitination.
  Evidence (PMID 24885194; Homo sapiens): The ubiquitin ligase Cbl-b also ubiquitinated and degraded IGF-IR and inhibited the Akt/ERK-miR-200c-ZEB2 axis, leading to the repression of IGF-I-induced EMT.

MDM2 (E3 ubiquitin-protein ligase Mdm2) destabilizes IGF1R by ubiquitination.
  Evidence (PMID 12821780; Homo sapiens): We could prove that Mdm2 physically associates with IGF-1R and that Mdm2 causes IGF-1R ubiquitination in an in vitro assay.